Pathway figure: Clinical values and potential pathways of miR-183-5p in gastric cancer: a study based on integrational bioinformatics analysis
Paper: Clinical values and potential pathways of miR-183-5p in gastric cancer: a study based on integrational bioinformatics analysis. Yanan Wang, et al. J Gastrointest Oncol. 2021 Oct;12(5):2123-2131. PMC8576247, F4
Possible Homo sapiens genes, matched automatically to the figure's text: COL4A5, COMP, TNXB, GHR, RELN, NGFR, NTRK2, MTOR, WNT2B, MAPK10, CACNA2D3, RASGRP2, CACNB2, PRICKLE2, CTNND2

Caption: Gene-pathway interaction network. KEGG pathway shown in rectangles, filled by enrichment P value (significant level increase from yellow to blue). Protein-coding genes shown in circles, filled by FC (change level increase from green to red). Protein-protein interaction marked by solid lines. Genes in pathway linked by dashed lines. KEGG, Kyoto Encyclopedia of Genes and Genomes; FC, fold change.
